Gpx3, glutathione peroxidase 3 (Mus musculus)

Lipid-related gene in the LIPID MAPS Proteome Database (LMP005773). Gene ID 14778. UniProt P46412.

Synonyms: AA960521; EGPx; GPx; GSHPx-3; GSHPx-P
Alternate names: glutathione peroxidase 3; GPx-3; GPx-P; plasma GPx; extracellular GPx; plasma glutathione peroxidase
Map Location: 11 11 B3-B5
EC Number: 1.11.1.9
Summary: This gene product belongs to the glutathione peroxidase family, which functions in the detoxification of hydrogen peroxide. It contains a selenocysteine (Sec) residue at its active site. The selenocysteine is encoded by the UGA codon, which normally signals translation termination. The 3' UTR of Sec-containing genes have a common stem-loop structure, the sec insertion sequence (SECIS), which is necessary for the recognition of UGA as a Sec codon rather than as a stop signal. This gene is highly expressed in the kidney where it may play a role in protecting the kidney from oxidative damage. [provided by RefSeq, Feb 2012]
Catalytic Activity: 2 glutathione + H(2)O(2) = glutathione disulfide + 2 H(2)O.
Function: Protects cells and enzymes from oxidative damage, by catalyzing the reduction of hydrogen peroxide, lipid peroxides and organic hydroperoxide, by glutathione.
Similarity: Belongs to the glutathione peroxidase family. {ECO:0000305}.
Subcellular Location: Secreted.
Subunit: Homotetramer.
Tissue Specificity: Secreted in plasma.
KEGG pathways: Thyroid hormone synthesis
GO function: glutathione peroxidase activity (ISS); selenium binding (ISS)
GO process: hydrogen peroxide catabolic process (IDA); protein homotetramerization (ISS)
GO component: extracellular space (ISS); extracellular vesicular exosome (IEA)
Domains: Glutathione peroxidase; Glutathione peroxidase active site; Glutathione peroxidase conserved site; Thioredoxin-like fold